# MCM3 (minichromosome maintenance complex component 3)

Organism: Homo sapiens
Source: PhosphoSitePlus regulatory sites

Modified sites with a known effect (8):
- S112 phosphorylation: SFGSKHVsPRTLTSC | domain MCM_OB | function: molecular association, regulation | process: cell cycle regulation; carcinogenesis, induced; cell growth, induced | protein binding: MCM7 (induced) | PMID 21658608; 37858471
- K230 ubiquitylation: DDLVDKAkPGDRVQV | domain MCM_OB | process: cell cycle regulation | note: KEAP1-MCM3 associates with chromatin in a cell cycle-dependent manner | PMID 27621311
- K270 ubiquitylation: CNVKQMSkDAQPSFS | process: cell cycle regulation | note: KEAP1-MCM3 associates with chromatin in a cell cycle-dependent manner | PMID 27621311
- K283 ubiquitylation: FSAEDIAkIKKFSKT | domain MCM | process: cell cycle regulation | note: KEAP1-MCM3 associates with chromatin in a cell cycle-dependent manner | PMID 27621311
- K351 ubiquitylation: IGDPSVAkSQLLRYV | domain MCM | process: cell cycle regulation | note: KEAP1-MCM3 associates with chromatin in a cell cycle-dependent manner | PMID 27621311
- K435 ubiquitylation: QGRVTIAkAGIHARL | domain MCM | process: cell cycle regulation | note: KEAP1-MCM3 associates with chromatin in a cell cycle-dependent manner | PMID 27621311
- T722 phosphorylation: EEMPQVHtPKTADSQ | function: molecular association, regulation | process: cell cycle regulation | other binding: DNA (induced) | note: T722 phosphorylation affects MCM3 loading onto chromatin, and MCM3 overexpression blocks S phase entry. | PMID 21965652
- K748 ubiquitylation: ESRLKAFkVALLDVF | process: cell cycle regulation | note: KEAP1-MCM3 associates with chromatin in a cell cycle-dependent manner | PMID 27621311

Protein type: DNA replication; EC 3.6.4.12
UniProt: P25205
